Protein: SHMT1 (serine hydroxymethyltransferase 1)
Species: Homo sapiens
Database: PhosphoSitePlus regulatory sites
Protein type: Amino Acid Metabolism - glycine, serine and threonine; Cofactor and Vitamin Metabolism - one carbon pool by folate; EC 2.1.2.1; Energy Metabolism - methane; Lyase; METHYLTRANSFERASE; Methyltransferase; Mitochondrial; Other Amino Acids Metabolism - cyanoamino acid
UniProt: P34896

Modified sites with a known effect (2):
- K38 sumoylation: VEVYNIIkKESNRQR | domain SHMT | function: intracellular localization | PMID 17446168
- K39 sumoylation: EVYNIIKkESNRQRV | domain SHMT | function: intracellular localization | PMID 17446168
